A KEGG ortholog group

Reactions catalysed:
* Malonyl-CoA + Acyl-CoA <=> 3-Oxoacyl-CoA + CoA + CO2 (R09419)
* Very-long-chain acyl-CoA + Malonyl-CoA <=> Very-long-chain 3-oxoacyl-CoA + CO2 + CoA (R10825)

Pathways:
* Fatty acid elongation (map00062)
* Biosynthesis of unsaturated fatty acids (map01040)
* Metabolic pathways (map01100)
* Biosynthesis of secondary metabolites (map01110)
* Fatty acid metabolism (map01212)

Modules:
* Fatty acid elongation in endoplasmic reticulum (M00415)

Diseases:
* Spinocerebellar ataxia (SCA) (H00063)

Functional classification:
* KEGG Orthology (KO) > Brite Hierarchies > Protein families: metabolism > Lipid biosynthesis proteins
* Enzymes > 2. Transferases > 2.3  Acyltransferases > 2.3.1  Transferring groups other than aminoacyl groups > 2.3.1.199  very-long-chain 3-oxoacyl-CoA synthase
* Lipid biosynthesis proteins > Elongase > PUFA

The ortholog described above: elongation of very long chain fatty acids protein 5
KEGG ortholog K10244
Symbol: ELOVL5
EC: 2.3.1.199

Genes in model organisms:
* Homo sapiens (human): ELOVL5
* Mus musculus (house mouse): Elovl5
* Rattus norvegicus (rat): Elovl5
* Danio rerio (zebrafish): elovl5

Cross-references:
* GO: 0009922

References:
* Leonard AE et al. Cloning of a human cDNA encoding a novel enzyme involved in the elongation of long-chain polyunsaturated fatty acids. Biochem J 350 Pt 3:765-70 (2000) doi:10.1042/bj3500765
